# Oleandolide
KEGG compound C11990

[Properties]
* Formula: C20H34O7
* Exact mass: 386.2305
* Mol weight: 386.48

[Reactions]
* 8,8a-Deoxyoleandolide + 2 NADPH + 2 H+ + 2 Oxygen <=> Oleandolide + 2 NADP+ + 3 H2O (R06454)
* Oleandolide + dTDP-L-olivose <=> L-Olivosyl-oleandolide + dTDP (R06455)

[Pathways]
* Biosynthesis of 12-, 14- and 16-membered macrolides (map00522)
* Metabolic pathways (map01100)
* Biosynthesis of secondary metabolites (map01110)

[Modules]
* Oleandomycin biosynthesis, malonyl-CoA + methylmalonyl-CoA => 8,8a-deoxyoleandolide => oleandomycin (M00775)

[Classification]
* Lipids > PK  Polyketides > PK04 Macrolides and lactone polyketides

[Cross-references]
* CAS: 68540-16-9
* PubChem: 14151
* LIPIDMAPS: LMPK04000031
* J-GLOBAL: J82.354F
